MNXR166640: photosystem II

Reaction: 4 hnu + 2 plastoquinone-9 + 2 H2O = 2 plastoquinol-9 + O2
Not balanced or not checked.
Compounds:
- hnu (MNXM517; chebi:30212)
- plastoquinone-9 (MNXM732531; chebi:28377), C53H80O2, charge 0, SMILES CC(C)=CCC/C(C)=C/CC/C(C)=C/CC/C(C)=C/CC/C(C)=C/CC/C(C)=C/CC/C(C)=C/CC/C(C)=C/CC/C(C)=C/CC1=CC(=O)C(C)=C(C)C1=O
- H2O (WATER; mnx:WATER), H2O, charge 0, SMILES [H]O[H]
- plastoquinol-9 (MNXM6387; chebi:28026), C53H82O2, charge 0, SMILES CC(C)=CCC/C(C)=C/CC/C(C)=C/CC/C(C)=C/CC/C(C)=C/CC/C(C)=C/CC/C(C)=C/CC/C(C)=C/CC/C(C)=C/CC1=C(O)C(C)=C(C)C(O)=C1
- O2 (MNXM735438; chebi:15379), O2, charge 0, SMILES O=O
EC numbers: 1.10.3.9 (photosystem II)

The same reaction in each source database:
- Rhea 30247: 2 plastoquinone-9 + 4 hnu + 2 H2O = 2 plastoquinol-9 + O2
